Reaction: Caffeoyl-CoA + Shikimate <-> Coenzyme A + 5-O-Caffeoylshikimic acid (SABIO-RK)

Nicotiana tabacum: shikimate O-hydroxycinnamoyltransferase (EC 2.3.1.133), HST (Q8GSM7). Source: Purification, cloning, and properties of an acyltransferase controlling shikimate and quinate ester intermediates in phenylpropanoid metabolism (PMID 12381722).
  Shikimate + Caffeoyl-CoA => Coenzyme A + 5-O-Caffeoylshikimic acid; tissue stem; rate law Michaelis-Menten; recombinant; pH 6.6, 30 °C; Km(Caffeoyl-CoA) 5e-05 ± 2e-05 M, Vmax 1.5e-08 ± 5e-09 katal g^-1, concentration(Shikimate) 0.004 M, concentration(Caffeoyl-CoA) 2e-05 to 0.0005 M, concentration(unknown compound) 0.001 mg/ml, Vmax/Km(Caffeoyl-CoA) 0.0003 katal M^-1 g^-1